Text mining of the figure suggests these Homo sapiens genes: KEAP1, FTH1, TXN, VCP, STIP1, ERP29, CCT7, EPHX1, CAT, PRDX1, GCLC, GPX2, GCLM, GSR, FTL, USP14, PPIB, FMO1, CBR1, UBB, AOX1, CLPP, FKBP5
Text mining of the figure suggests these Mus musculus genes: Keap1, Fth1, Vcp, Stip1, Erp29, Cct7, Ephx1, Cat, Prdx1, Gclc, Gpx2, Gclm, Gsr, Usp14, Ppib, Fmo1, Cbr1, Ubb, Aox1, Clpp, Fkbp5

Caption: Alterations in the NRF2 canonical pathway in livers of mice treated with TMHF. Liver proteins from mice fed a control or TMHF diet mice for 4 weeks (four mice in each group) were labeled and analyzed by iTRAQ. The data from iTRAQ were then analyzed using IPA. A modified schematic of the NRF2 signaling pathway obtained from IPA is shown. The diagram was reduced in magnitude to include only those categories containing proteins that were identified as upregulated (shades of red) or downregulated (green) by TMHF by more than ± 1.5-fold of the control in this iTRAQ profile. Proteins in white circles were not among the 74 identified proteins.
Paper: Elevated Hepatic Iron Activates NF-E2–Related Factor 2–Regulated Pathway in a Dietary Iron Overload Mouse Model. Mi Sun Moon, et al. Toxicol Sci. 2012 Sep;129(1):74-85. PMC3499080, F2
Pathway figure: Alterations in the NRF2 canonical pathway in livers of mice treated with TMHF
